Pathway: AMP biosynthesis via de novo pathway
Organism: Lodderomyces elongisporus (strain ATCC 11503 / CBS 2605 / JCM 1781 / NBRC 1676 / NRRL YB-4239) (Yeast) (Saccharomyces elongisporus)

Class: Purine metabolism

Sub-pathway: AMP from IMP
Step 1 of 2: Adenylosuccinate synthetase, gene LELG_00479, UniProt A5DSZ3, EC 6.3.4.4
  IMP + L-aspartate + GTP = N(6)-(1,2-dicarboxyethyl)-AMP + GDP + phosphate + 2 H(+) [RHEA:15753]
  Cofactors: Mg(2+)
  Location: Cytoplasm
  Evidence for the pathway: by sequence model
